Pathway: hydrogen sulfide biosynthesis
Organism: Shigella flexneri serotype 5b (strain 8401)

Class: Sulfur metabolism

Sub-pathway: sulfite from sulfate
Step 1 of 3: Sulfate adenylyltransferase subunit 2, gene cysD (SFV_2746), UniProt Q0T1I3, EC 2.7.7.4
  sulfate + ATP + H(+) = adenosine 5'-phosphosulfate + diphosphate [RHEA:18133]
  Evidence for the pathway: by sequence model
Step 1 of 3: Sulfate adenylyltransferase subunit 1, gene cysN (SFV_2747), UniProt Q0T1I2, EC 2.7.7.4
  sulfate + ATP + H(+) = adenosine 5'-phosphosulfate + diphosphate [RHEA:18133]
  Function: With CysD forms the ATP sulfurylase (ATPS) that catalyzes the adenylation of sulfate producing adenosine 5'-phosphosulfate (APS) and diphosphate, the first enzymatic step in sulfur assimilation pathway. APS synthesis involves the formation of a high-energy phosphoric-sulfuric acid anhydride bond driven by GTP hydrolysis by CysN coupled to ATP hydrolysis by CysD.
  Evidence for the pathway: by sequence model
Step 2 of 3: Adenylyl-sulfate kinase, gene cysC (SFV_2748), UniProt Q0T1I1, EC 2.7.1.25
  adenosine 5'-phosphosulfate + ATP = 3'-phosphoadenylyl sulfate + ADP + H(+) [RHEA:24152]
  Evidence for the pathway: by sequence model
Step 3 of 3: Phosphoadenosine 5'-phosphosulfate reductase, gene cysH (SFV_2743), UniProt Q0T1I6, EC 1.8.4.8
  [thioredoxin]-disulfide + sulfite + adenosine 3',5'-bisphosphate + 2 H(+) = [thioredoxin]-dithiol + 3'-phosphoadenylyl sulfate [RHEA:11724]
  Location: Cytoplasm
  Function: Catalyzes the formation of sulfite from phosphoadenosine 5'-phosphosulfate (PAPS) using thioredoxin as an electron donor.
  Evidence for the pathway: by sequence model

Sub-pathway: hydrogen sulfide from sulfite (NADPH route)
Step 1 of 1: Sulfite reductase [NADPH] hemoprotein beta-component, gene cysI (SFV_2742), UniProt Q0T1I7, EC 1.8.1.2
  hydrogen sulfide + 3 NADP(+) + 3 H2O = sulfite + 3 NADPH + 4 H(+) [RHEA:13801]
  Cofactors: siroheme, [4Fe-4S] cluster
  Evidence for the pathway: by sequence model
Step 1 of 1: Sulfite reductase [NADPH] flavoprotein alpha-component, gene cysJ (SFV_2741), UniProt Q0T1I8, EC 1.8.1.2
  hydrogen sulfide + 3 NADP(+) + 3 H2O = sulfite + 3 NADPH + 4 H(+) [RHEA:13801]
  Cofactors: FAD, FMN
  Evidence for the pathway: by sequence model
